Caption: In the resting state (left panel), Sur8 is maintained at a low level by PKCα- and PKCδ-mediated phosphorylation at Thr-71 and Ser-297, respectively, and is subsequently degraded. This results in a basal level of cell proliferation. Upon FGF2 stimulation (right panel), Sur8 is maintained at a high level by stabilization through degradation of PKCα/δ. The stabilized Sur8 promotes transformation and migration of cells via activation of the Ras/ERK pathway.
Paper: Stabilization of Sur8 via PKCα/δ degradation promotes transformation and migration of colorectal cancer cells. Kug Hwa Lee, et al. Oncotarget. 2017 Dec 29;8(70):115596-115608. PMC5777796, F7
Pathway figure: Stabilization of Sur8 via PKCA/D degradation promotes transformation and migration of colorectal cancer cells
